MNXR104495: Spermidine exchange

Reaction: spermidine (MNXM124) [side 1] = spermidine (MNXM124) [side 2]
Mass and charge balanced. Transport between compartments.

The same reaction in each source database:
- BiGG EX_spmd_e (Spermidine exchange): Spermidine [model boundary] = Spermidine [extracellular]
- BiGG SPMDtex (Spermidine transport via diffusion (extracellular to periplasm)): Spermidine [periplasm] = Spermidine [extracellular]
- BiGG SPMDtex2 (Spermidine excretion cytosol to extracellular): Spermidine [extracellular] = Spermidine [cytosol]
- Rhea 35039: spermidine(in) = spermidine(out)
- SABIO-RK 13767: Spermidine [inside] <=> Spermidine [outside]
- ModelSEED rxn09266 (spermidine transport via diffusion (extracellular to periplasm); SPMDtex; spermidine excretion; spermidine transport via diffusion): Spermidine [inside] = Spermidine [outside]
- ModelSEED rxn13397 (spermidine excretion (cytosol to extracellular); SPMDtex2; spermidine excretion; spermidine transport via diffusion): Spermidine [inside] = Spermidine [outside]
- VMH HMR_6937: Spermidine [cytosol] => Spermidine [peroxisome]
- VMH SPMDtex: Spermidine [extracellular] => Spermidine [periplasm]
- VMH SPMDtex2: Spermidine [cytosol] => Spermidine [extracellular]
- VMH SPMDtex2pp: Spermidine [cytosol] => Spermidine [periplasm]
- VMH SPMTDe: Spermidine [extracellular] => Spermidine [cytosol]
- VMH r0944: Spermidine [cytosol] => Spermidine [extracellular]
